Nucleotide interconversion in Streptomyces albus J1074
Subsystem of Salb-GEM, a genome-scale metabolic model of Streptomyces albus J1074. It holds 1 reaction and 1 gene.
The model file names no subsystems; reactions are grouped by the subsystem or pathway that their identifiers have in BiGG, VMH, KEGG or MetaCyc, so a group may be only a fragment of its pathway.

1. thymidylate synthase (Flavin-dependent) (TMDSf), EC 2.1.1.45
   dUMP + Reduced FMN + 5,10-Methylenetetrahydrofolate => dTMP + FMN + 5,6,7,8-Tetrahydrofolate  (cytoplasm)
   Genes: XNR_1124
   Note: Included by getModelFromHomology